Regulon: MetR regulon
Organism: Shewanella pealeana ATCC 700345
Source: RegPrecise 3
Regulator type: Transcription factor
Regulation mode: activator (repressor)
Size: 5 genes in 4 operons
Method: comparative genomics reconstruction; positions are relative to the first gene's start codon
Biological process: Methionine biosynthesis
Effector: Homocysteine
Regulator family: LysR
Regulator locus tag: Spea_3203
Regulog: MetR - Shewanellaceae

Regulated operons:
- glyA. Site: ACGAAACTCACTCAT at -119 (score 4). Genes: glyA (Spea_1160): Serine hydroxymethyltransferase (EC 2.1.2.1).
- metE. Sites: ATGAAATTCGCTCAT at -166 (score 4.5); TTGAATTCGTTTCGA at -144 (score 4.3). Genes: metE (Spea_3202): 5-methyltetrahydropteroyltriglutamate--homocysteine methyltransferase (EC 2.1.1.14).
- metR. Sites: ATGAGGAAAATTCAG at -154 (score 4.2); TCGAAACGAATTCAA at -48 (score 4.3); ATGAGCGAATTTCAT at -26 (score 4.5). Genes: metR (Spea_3203): Homocysteine-responsive transcriptional regulator of methionine metabolism, LysR family.
- ilvI-ilvH. Site: ATGAATTTTCTTCAT at -243 (score 4.6). Genes: ilvI (Spea_1911): Acetolactate synthase large subunit (EC 2.2.1.6); ilvH (Spea_1910): Acetolactate synthase small subunit (EC 2.2.1.6).
